SO1703 regulon
Shewanella oneidensis MR-1, RegPrecise 3

Biological process: Multidrug resistance
Regulator family: TetR
Regulator locus tag: SO_1703
Regulog: SO1703 - Shewanellaceae
Regulator type: Transcription factor
Regulation mode: repressor
Size: 2 genes in 1 operons
Method: comparative genomics reconstruction; positions are relative to the first gene's start codon

Regulated operons:
Operon SO1703-SO1705
  Site: TATTCATCAGTAGATGAATT at -35 (score 6.5)
  SO1703 (SO_1703): Transcriptional regulator, TetR family
  SO1705 (SO_1705): hypothetical HlyD family secretion protein
